OPA1: innate immunity interactions
Curated in InnateDB. Organism: Homo sapiens.

- OPA1 interacts with SMAD2 (physical association). tandem affinity purification, keratinocyte, keratinocyte cell line, PMID 18729074; affinity chromatography technology, PMID 18729074
- OPA1 interacts with SMAD3 (physical association). tandem affinity purification, keratinocyte, keratinocyte cell line, PMID 18729074; affinity chromatography technology, PMID 18729074